2R-3S-Flavan-3-O-glucosides (cpd36546) in ModelSEED biochemistry

formula C21H16O8R8, charge 0; SMILES *c1c(*)c(*)c2c(c1*)C[C@H](O)[C@@H](c1c(*)c(*)c(*)c(O[C@@H]3O[C@H](CO)[C@@H](O)[C@H](O)[C@H]3O)c1*)O2

Synonyms: a (2R,3S)-flavan-3-ol-3'-O-glucoside; a 2,3-trans-flavan-3-ol-3'-O-glucoside

MetaCyc 2R-3S-Flavan-3-O-glucosides

Formed in:
- UDP-glucose + CPD-10359 <=> UDP + H+ + 2R-3S-Flavan-3-O-glucosides (rxn43402)
Consumed in:
- O2 + 6 H+ + 2R-3S-Flavan-3-O-glucosides + 2R-3R-Flavan-3-O-glucosides <=> 2 H2O + 2 beta-D-Glucose + PA-N (rxn47395)